Organism: Prochlorococcus marinus (strain SARG / CCMP1375 / SS120)

Sub-pathway: S-methyl-5-thio-alpha-D-ribose 1-phosphate from S-methyl-5'-thioadenosine (phosphorylase route)
Step 1 of 1: S-methyl-5'-thioadenosine phosphorylase, gene mtnP (Pro_0332), UniProt Q7VDN6, EC 2.4.2.28
  S-methyl-5'-thioadenosine + phosphate = 5-(methylsulfanyl)-alpha-D-ribose 1-phosphate + adenine [RHEA:11852]
  Evidence for the pathway: by sequence model

Pathway: L-methionine biosynthesis via salvage pathway (amino-acid biosynthesis) in Prochlorococcus marinus (strain SARG / CCMP1375 / SS120).
